A biochemical reaction

Equation:
Trypanothione + NADP+ <=> Trypanothione disulfide + NADPH + H+

Compounds:
  NADPH (C00005, C21H30N7O17P3)
  NADP+ (C00006, C21H29N7O17P3)
  H+ (C00080, H)
  Trypanothione (C02090, C27H49N9O10S2)
  Trypanothione disulfide (C03170, C27H47N9O10S2)

Substrate-product pairs:
  NADPH / NADP+ (RC00001)
  Trypanothione / Trypanothione disulfide (RC01003)

Pathways:
  Glutathione metabolism (map00480)
  Metabolic pathways (map01100)

The reaction described above: trypanathione:NADP+ oxidoreductase
KEGG reaction R03821

Enzymes:
  trypanothione-disulfide reductase (EC 1.8.1.12)

Orthologs:
  trypanothione-disulfide reductase (TRYR, K04283)

Cross-references:
  RHEA: 16760
